MNXR153914: 3-Dehydrocholic acid transport via bicarbonate countertransport

Reaction: 3-Dehydrocholic acid [side 1] + hydrogencarbonate [side 2] = 3-Dehydrocholic acid [side 2] + hydrogencarbonate [side 1]
Mass and charge balanced. Transport between compartments.
Compounds:
- 3-Dehydrocholic acid (MNXM1091751; biggM:3dhchol)
- hydrogencarbonate (MNXM1094693; chebi:17544), CHO3, charge -1, SMILES [H]OC(=O)[O-]

The same reaction in each source database:
- BiGG 3DHCHOLt (3-Dehydrocholic acid transport via bicarbonate countertransport): Bicarbonate [extracellular] + 3-Dehydrocholic acid; 3oxo-7alpha,12alpha-Dihydroxy-5beta-cholan-24-oic acid [cytosol] = Bicarbonate [cytosol] + 3-Dehydrocholic acid; 3oxo-7alpha,12alpha-Dihydroxy-5beta-cholan-24-oic acid [extracellular]
